Reaction: S-adenosyl-L-homocysteine (MNXM1102167) + 8-demethyl-8-(2,3,4-tri-O-methyl-alpha-L-rhamnosyl)-tetracenomycin C (MNXM1368174) + H(+) (MNXM1) = S-adenosyl-L-methionine (MNXM1363767) + 8-demethyl-8-(2,3-di-O-methyl-alpha-L-rhamnosyl)-tetracenomycin C (MNXM1368158)
Mass and charge balanced.

The same reaction in each source database:
- KEGG: S-Adenosyl-L-methionine + 8-Demethyl-8-(2,3-di-O-methyl-alpha-L-rhamnosyl)tetracenomycin C <=> S-Adenosyl-L-homocysteine + 8-Demethyl-8-(2,3,4-tri-O-methyl-alpha-L-rhamnosyl)tetracenomycin C
- MetaCyc: S-adenosyl-L-methionine + 8-demethyl-8-(2,3-O-dimethyl-alpha-L-rhamnosyl)-tetracenomycin C => 12-demethyl-elloramycin + S-adenosyl-L-homocysteine + H+
- Rhea: 8-demethyl-8-(2,3-di-O-methyl-alpha-L-rhamnosyl)-tetracenomycin C + S-adenosyl-L-methionine = 8-demethyl-8-(2,3,4-tri-O-methyl-alpha-L-rhamnosyl)-tetracenomycin C + S-adenosyl-L-homocysteine + H(+)

Names: S-adenosyl-L-methionine:8-demethyl-8-(2,3-di-O-methoxy-alpha-L-rhamnosyl)tetracenomycin-C 4'-O-methyltransferase; 8-demethyl-8-(2,3-dimethoxy-alpha-L-rhamnosyl)-tetracenomycin-C 4'-O-methyltransferase
EC numbers: 2.1.1.307 (8-demethyl-8-(2,3-dimethoxy-alpha-L-rhamnosyl)-tetracenomycin-C 4'-O-methyltransferase)
Source identifiers: KEGG R10958, MetaCyc RXN-15403, Rhea 41548
MetaNetX MNXR196407
